Pathway: fatty acid biosynthesis
Organism: Fusobacterium nucleatum subsp. nucleatum (strain ATCC 25586 / DSM 15643 / BCRC 10681 / CIP 101130 / JCM 8532 / KCTC 2640 / LMG 13131 / VPI 4355)

Class: Lipid metabolism

Member: Acyl carrier protein, gene acpP (FN0150), UniProt Q8RGX5
  Location: Cytoplasm
  Function: Carrier of the growing fatty acid chain in fatty acid biosynthesis.
  Evidence for the pathway: by sequence model
Member: Beta-ketoacyl-[acyl-carrier-protein] synthase III, gene fabH (FN0148), UniProt Q8RGX7, EC 2.3.1.180
  malonyl-[ACP] + acetyl-CoA + H(+) = 3-oxobutanoyl-[ACP] + CO2 + CoA [RHEA:12080]
  Location: Cytoplasm
  Evidence for the pathway: by sequence model
